References for The Putative Metal Transporter (PmtA) Family (TC 9.B.79)
============================================================

Brenot, A., B.F. Weston, and M.G. Caparon. (2007). A PerR-regulated metal transporter (PmtA) is an interface between oxidative stress and metal homeostasis in Streptococcus pyogenes. Mol. Microbiol. 63: 1185-1196.